Left side:
- dZMP [2-amino-2'-deoxyadenosine 5'-monophosphate(2−)]: CHEBI:172927; formula C10H13N6O6P, charge -2; SMILES Nc1nc(N)c2ncn([C@H]3C[C@H](O)[C@@H](COP(=O)([O-])[O-])O3)c2n1
- ATP [ATP(4−)]: CHEBI:30616; formula C10H12N5O13P3, charge -4; SMILES Nc1ncnc2c1ncn2[C@@H]1O[C@H](COP(=O)([O-])OP(=O)([O-])OP(=O)([O-])[O-])[C@@H](O)[C@H]1O
Right side:
- dZDP [2-amino-2'-deoxyadenosine 5'-diphosphate(3−)]: CHEBI:172929; formula C10H13N6O9P2, charge -3; SMILES Nc1nc(N)c2ncn([C@H]3C[C@H](O)[C@@H](COP(=O)([O-])OP(=O)([O-])[O-])O3)c2n1
- ADP [ADP(3−)]: CHEBI:456216; formula C10H12N5O10P2, charge -3; SMILES Nc1ncnc2c1ncn2[C@@H]1O[C@H](COP(=O)([O-])OP(=O)([O-])[O-])[C@@H](O)[C@H]1O
Reaction SMILES (left to right): NC1=NC2=C(N=CN2[C@H]2C[C@H](O)[C@@H](COP(=O)([O-])[O-])O2)C(N)=N1.NC1=NC=NC2=C1N=CN2[C@@H]1O[C@H](COP(=O)([O-])OP(=O)([O-])OP(=O)([O-])[O-])[C@@H](O)[C@H]1O>>NC1=NC2=C(N=CN2[C@H]2C[C@H](O)[C@@H](COP(=O)([O-])OP(=O)([O-])[O-])O2)C(N)=N1.NC1=NC=NC2=C1N=CN2[C@@H]1O[C@H](COP(=O)([O-])OP(=O)([O-])[O-])[C@@H](O)[C@H]1O
Status: approved, chemically balanced.

Enzymes curated in Swiss-Prot (10 proteins, 10 organisms):
- Vibrio cholerae serotype O1 (strain ATCC 39315 / El Tor Inaba N16961): gmk, Guanylate kinase (Q9KNM4; experimental; PMID:33926955)
- Parasynechococcus marenigrum (strain WH8102): gmk, Guanylate kinase (Q7U570; by similarity)
- Salmonella choleraesuis (strain SC-B67): gmk, Guanylate kinase (Q57I92; by similarity)
- Synechococcus elongatus (strain ATCC 33912 / PCC 7942 / FACHB-805) (Anacystis nidulans R2): gmk, Guanylate kinase (Q8KPQ7; by similarity)
- Synechococcus sp. (strain ATCC 27144 / PCC 6301 / SAUG 1402/1) (Anacystis nidulans): gmk, Guanylate kinase (Q5N570; by similarity)
- Synechococcus sp. (strain CC9311): gmk, Guanylate kinase (Q0I868; by similarity)
- Synechococcus sp. (strain CC9605): gmk, Guanylate kinase (Q3ALX6; by similarity)
- Synechococcus sp. (strain CC9902): gmk, Guanylate kinase (Q3AWM1; by similarity)
- Synechococcus sp. (strain JA-2-3B'a(2-13)) (Cyanobacteria bacterium Yellowstone B-Prime): gmk, Guanylate kinase (Q2JQ59; by similarity)
- Synechococcus sp. (strain JA-3-3Ab) (Cyanobacteria bacterium Yellowstone A-Prime): gmk, Guanylate kinase (Q2JQB9; by similarity)

Literature: PMID:33926955, PMID:33926954

These participants make up RHEA:67640: dZMP + ATP = dZDP + ADP
